IER3 (immediate early response 3)
Signalling relations curated in SPIKE. Organism: Homo sapiens.

Upstream: RUNX1 activates (+) IER3 by transcription regulation [Hamelin 2006, PMID 16368886]
Upstream: FOXL2 activates (+) IER3 by transcription regulation [Benayoun 2009, PMID 19010791] [Batista 2007, PMID 17360647]
Upstream: NFkB activates (+) IER3 by transcription regulation [Wu MX 1998, PMID 9703517]
Upstream: SP1 activates (+) IER3 by transcription regulation [Im hj 2002, PMID 11844788]
Upstream: TP53 inhibits (-) IER3 by transcription regulation. Automated transfer [Riley 2008, PMID 18431400]
Upstream: RARA activates (+) IER3 by transcription regulation [Witcher 2008, PMID 18039708]
Interacts with: MAPK1 [PMID 16456541]; PRNP [PMID 18482256]; PPP2CA (IP) [PMID 16456541]; PPP2R5B (IP) [PMID 16456541]; PPP2R5C (IP) [PMID 16456541]; CAMLG (IP) [PMID 15451437]; BAG6 (Y2H) [PMID 15451437]; TNFSF10 (Y2H) [PMID 15451437]; THBD (Y2H) [PMID 15451437]